RUNX3 integrates with various cellular signaling pathways for its tumor suppressor activity
Tumor suppressor function of RUNX3 in breast cancer. Lin-Feng Chen. J Cell Biochem. ;113(5):1470-1477. PMC3337355, F2

RUNX3 integrates with various cellular signaling pathways for its tumor suppressor activity. (A) RUNX3 suppresses ERα signaling in breast cancer. Binding of RUNX3 to ERα induces the ubiquitination and degradation of ERα by an unidentified E3 ligase (X). The low levels of ERα maintain the normal growth of mammary epithelial cells. When RUNX3 is inactivated, the cellular levels of ERα are enhanced, leading to the enhanced response to estradiol (E2), the hyperproliferation of breast cells, and eventually the formation of breast cancer. (B) RUNX3 could either act as a downstream target of a tumor suppressor pathway (e.g, TGF-β signaling) or function as a suppressor in an oncogenic pathway (e.g., Wnt signaling) to regulate cell proliferation, apoptosis, and cell migration. By interacting with various signaling pathways, RUNX3 might also have a role in breast cancer carcinogenesis by regulating the EMT and breast cancer stem cell development.

Automatic matches of the figure's words to Homo sapiens gene names (unchecked): ESR1, RUNX3, OPN3
